BDNF-estrogen interactions in hippocampal mossy fiber pathway: implications for normal brain function and disease
BDNF-estrogen interactions in hippocampal mossy fiber pathway: implications for normal brain function and disease. Lauren Harte-Hargrove, et al. Neuroscience. ;239:46-66. PMC3628287, F1

A. A schematic of the hippocampus in horizontal section is shown. The area outlined by the red box is shown at higher magnification in B.B. The mossy fiber (MF) projection from DG granule cells to area CA3 pyramidal cells is shown. MFs provide a major glutamatergic input to area CA3, with “giant boutons” that innervate complex spines on the proximal apical dendrites of CA3 pyramidal cells called “thorny excrescences” (; ). Filamentous extensions of the giant boutons innervate GABAergic interneurons (; ).C. Estrogen receptors (ERs, blue rectangles) are localized to nuclear compartments in DG granule cells, CA3 pyramidal cells and GABAergic interneurons (; ). ERs are also located in MF axons and axon terminals and on the plasma membrane of pyramidal cell dendrites, GABAergic interneurons, and glia (; ; ). proBDNF (red and black rectangle) is synthesized in the granule cells (1) and can be cleaved to form mature BDNF (black rectangle; 2); BDNF (3) can be anterogradely transported to the terminal, where it is packaged in dense core vesicles (large presynaptic circle in D) like other neuropeptides (; ; ; ). proBDNF can also be packaged in dense core vesicles. Due to the overlap in sites containing ERs, BDNF, trkB and p75NTR, ERs can influence BDNF and trkB expression and actions via transcriptional and non-transcriptional mechanisms and vice-versa. The area outlined by the red box is shown at higher magnification in D.D. Signaling at the MF synaps e includes potential sites of action for estrogen at pre or postsynaptic ERs. proBDNF and mature BDNF also have pre and postsynaptic receptors; in addition, truncated trkB on astrocytes could regulate the concentrations of mature BDNF at the synapse (). Adapted from ()

Candidate Homo sapiens genes, from OCR of the figure and alias matching: CA3, CA1, NTRK2, NGFR
